Collagen type IX trimer
Organism: Mus musculus
Complex Portal accession: CPX-2970
Also called: Type IX collagen
Assembly: Heterotrimer.

Nonfibrillar collagen (FACIT) that associate to form a structure that links glycosaminoglycans to type II collagen fibrils. The molecules contain three functional regions. One region comprises one or two triple helical domains and serves for the interaction and adhesion of these molecules to the fibrils. A second region, comprising another triple helical domain, serves as a rigid arm that projects out of the fibril and a third region, which does not include triple helices and may serve for interaction with other matrix elements or with cells. The various triple helical domains are separated by short nontriple helical domains (NC domains). Type IX collagen is found in ECMs containing type II collagen as their main fibril-forming structure, such as hyaline cartilage and the vitreous body of the eye.

Properties: Triple-helices consisting of about 1000 amino acids per chain forming a coiled coil structure. Each polypeptide forms a left-handed helix in which every third residue, glycine, comes into the centre of the superhelix.

Gene Ontology: collagen type IX trimer (GO:0005594); zinc ion binding (GO:0008270); extracellular matrix structural constituent conferring tensile strength (GO:0030020)

Components:
1. Col9a3 (UniProt A2ACT7), 1 copy
2. Col9a1 (Collagen alpha-1(IX) chain, UniProt Q05722), 1 copy
3. Col9a2 (Collagen alpha-2(IX) chain, UniProt Q07643), 1 copy

Evidence: biological system reconstruction evidence based on inference from background scientific knowledge used in manual assertion (ECO:0005547)
References: PMID 1916105, PMID 17876790